Organism: Pseudomonas aeruginosa PAO1
Source: PAMDB

Metabolites
2-Aminobenzoic acid; Acetaldehyde; Acetyl-CoA; Coenzyme A; Hydrogen ion; NAD; NADH; Pyruvic acid; Water

Pathway: Biphenyl degradation (pae00621)